An enzyme

[Reaction]
  sucrose + phosphate = D-fructose + alpha-D-glucose 1-phosphate

[Reactions in KEGG]
  Sucrose + Orthophosphate <=> D-Fructose + D-Glucose 1-phosphate (R06034)
  Sucrose + Orthophosphate <=> D-Fructose + D-Glucose 1-phosphate (R00803)

[Substrates]
  sucrose; phosphate

[Products]
  D-fructose; alpha-D-glucose 1-phosphate

[Pathways]
  Starch and sucrose metabolism (map00500)
  Metabolic pathways (map01100)

This enzyme is sucrose phosphorylase.
EC 2.4.1.7
Class: Transferases > Glycosyltransferases > Hexosyltransferases
Systematic name: sucrose:phosphate alpha-D-glucosyltransferase
Also called: sucrose glucosyltransferase; disaccharide glucosyltransferase

[Comment]
  In the forward reaction, arsenate may replace phosphate. In the reverse reaction, various ketoses and L-arabinose may replace D-fructose.

[Orthologs]
  sucrose phosphorylase (gtfA, sucP, K00690)

[History]
  EC 2.4.1.7 created 1961

[References]
  Doudoroff M. Disaccharide phosphorylases. In: Boyer PD, Lardy H, Myrback K (eds). The Enzymes. 2nd ed. Vol. 5. New York: Academic Press; 1961. p. 229-236.
  HASSID WZ and DOUDOROFF M. Enzymatic synthesis of sucrose and other disaccharides. Adv Carbohydr Chem 5:29-48 (1950) PMID:14783033
  Silverstein R et al. Purification and mechanism of action of sucrose phosphorylase. J Biol Chem 242:1338-46 (1967) PMID:4381552
